Pathway figure: Vitamin B12 (cobalamin) deficiency in elderly patients
Paper: PMC490077
